Organism: Escherichia coli O8 (strain IAI1)

Member: S-adenosylmethionine:tRNA ribosyltransferase-isomerase, gene queA (ECIAI1_0405), UniProt B7M3P4, EC 2.4.99.17
  7-aminomethyl-7-carbaguanosine(34) in tRNA + S-adenosyl-L-methionine = epoxyqueuosine(34) in tRNA + adenine + L-methionine + 2 H(+) [RHEA:32155]
  Location: Cytoplasm
  Function: Transfers and isomerizes the ribose moiety from AdoMet to the 7-aminomethyl group of 7-deazaguanine (preQ1-tRNA) to give epoxyqueuosine (oQ-tRNA).
  Evidence for the pathway: by sequence model
Member: NADPH-dependent 7-cyano-7-deazaguanine reductase, gene queF (ECIAI1_2903), UniProt B7LXL0, EC 1.7.1.13
  7-aminomethyl-7-carbaguanine + 2 NADP(+) = 7-cyano-7-carbaguanine + 2 NADPH + 3 H(+) [RHEA:13409]
  Location: Cytoplasm
  Evidence for the pathway: by sequence model
Member: Queuine tRNA-ribosyltransferase, gene tgt (ECIAI1_0406), UniProt B7M3P5, EC 2.4.2.29
  7-aminomethyl-7-carbaguanine + guanosine(34) in tRNA = 7-aminomethyl-7-carbaguanosine(34) in tRNA + guanine [RHEA:24104]
  Cofactors: Zn(2+)
  Function: Catalyzes the base-exchange of a guanine (G) residue with the queuine precursor 7-aminomethyl-7-deazaguanine (PreQ1) at position 34 (anticodon wobble position) in tRNAs with GU(N) anticodons (tRNA-Asp, -Asn, -His and -Tyr). Catalysis occurs through a double-displacement mechanism. The nucleophile active site attacks the C1' of nucleotide 34 to detach the guanine base from the RNA, forming a covalent enzyme-RNA intermediate. The proton acceptor active site deprotonates the incoming PreQ1, allowing a nucleophilic attack on the C1' of the ribose to form the product. After dissociation, two additional enzymatic reactions on the tRNA convert PreQ1 to queuine (Q), resulting in the hypermodified nucleoside queuosine (7-(((4,5-cis-dihydroxy-2-cyclopenten-1-yl)amino)methyl)-7-deazaguanosine).
  Evidence for the pathway: by sequence model

Pathway: tRNA-queuosine biosynthesis (trna modification) in Escherichia coli O8 (strain IAI1).
